MNXR104962: Thiosulfate Dehydrogenase ubiquinone 8 periplasm

Reaction: 2 PMF (MNXM01) [side 1] + thiosulfate (MNXM1094289) [side 1] + ubiquinol-8 (MNXM191) [side 2] = 2 PMF (MNXM01) [side 2] + hydrogen sulfide (MNXM1366460) [side 1] + ubiquinone-8 (MNXM1368798) [side 2] + 2 H(+) (MNXM1) [side 1] + sulfite (MNXM726339) [side 1]
Mass and charge balanced. Transport between compartments.
Compounds:
- PMF (MNXM01; mnx:PMF), H, charge 1, SMILES [H+]
- thiosulfate (MNXM1094289; chebi:33542), HO3S2, charge -1, SMILES [H]SS(=O)(=O)[O-]
- ubiquinol-8 (MNXM191; chebi:61682), C49H76O4, charge 0, SMILES COC1=C(O)C(C)=C(C/C=C(\C)CC/C=C(\C)CC/C=C(\C)CC/C=C(\C)CC/C=C(\C)CC/C=C(\C)CC/C=C(\C)CCC=C(C)C)C(O)=C1OC
- hydrogen sulfide (MNXM1366460; chebi:29919), HS, charge -1, SMILES [H][S-]
- ubiquinone-8 (MNXM1368798; chebi:61683), C49H74O4, charge 0, SMILES COC1=C(OC)C(=O)C(C/C=C(\C)CC/C=C(\C)CC/C=C(\C)CC/C=C(\C)CC/C=C(\C)CC/C=C(\C)CC/C=C(\C)CCC=C(C)C)=C(C)C1=O
- H(+) (MNXM1; mnx:PROTON), H, charge 1, SMILES [H+]
- sulfite (MNXM726339; chebi:17359), O3S, charge -2, SMILES O=S([O-])[O-]

The same reaction in each source database:
- BiGG TSULDHpp3 (Thiosulfate Dehydrogenase ubiquinone 8 periplasm): 2 H+ [cytosol] + Ubiquinone-8 [cytosol] + Hydrogen sulfide [periplasm] + Sulfite [periplasm] = Ubiquinol-8 [cytosol] + 2 H+ [periplasm] + Thiosulfate [periplasm]
